# Delavirdine
KEGG compound C06941

## Properties
* Formula: C22H28N6O3S
* Exact mass: 456.1944
* Mol weight: 456.56

## Comment
* Same as: D07782

## Cross-references
* CAS: 136817-59-9
* PubChem: 9156
* ChEBI: 119573
* PDB-CCD: SPP[PDBj]
* NIKKAJI: J571.558J
